Geranylgeranyl transferase type-2 subunit beta (BET2, YPR176C, UniProt P20133); also called Geranylgeranyl transferase type II subunit beta, GGTase-II-beta, Type II protein geranyl-geranyltransferase subunit beta, PGGT, YPT1/SEC4 proteins geranylgeranyltransferase subunit beta

Organism: Saccharomyces cerevisiae S288C
EC: 2.5.1.60
General function: Involved in catalytic activity
Specific function: Catalyzes the transfer of a geranyl-geranyl moiety from geranyl-geranyl pyrophosphate to proteins having the C-terminal -XCC or -XCXC, where both cysteines may become modified. Acts on YPT1 and SEC4

Metabolites:
Pyrophosphate; 2-trans,6-trans,10-trans-geranylgeranyl diphosphate; geranylgeranyl diphosphate

Gene Ontology:
Function: catalytic activity

References:
PMID 2204247, PMID 1903184, PMID 9169875, PMID 17322287, PMID 2528686, PMID 8232542, PMID 14562106